Left side:
- coumestrol [coumestrol(1-)]: CHEBI:747550; formula C15H7O5, charge -1
- ATP [ATP(4−)]: CHEBI:30616; formula C10H12N5O13P3, charge -4; SMILES Nc1ncnc2c1ncn2[C@@H]1O[C@H](COP(=O)([O-])OP(=O)([O-])OP(=O)([O-])[O-])[C@@H](O)[C@H]1O
- H2O [water]: CHEBI:15377; formula H2O, charge 0; SMILES O
Right side:
- coumestrol 4'-O-phosphate [coumestrol 4'-O-phosphate(3−)]: CHEBI:747549; formula C15H6O8P, charge -3
- AMP [adenosine 5'-monophosphate(2−)]: CHEBI:456215; formula C10H12N5O7P, charge -2; SMILES Nc1ncnc2c1ncn2[C@@H]1O[C@H](COP(=O)([O-])[O-])[C@@H](O)[C@H]1O
- phosphate [hydrogenphosphate]: CHEBI:43474; formula HO4P, charge -2; SMILES O=P([O-])([O-])O
- 2 x H(+) [hydron]: CHEBI:15378; formula H, charge 1; SMILES [H+]
Status: approved, chemically balanced.

These participants make up RHEA:88055: coumestrol + ATP + H2O = coumestrol 4'-O-phosphate + AMP + phosphate + 2 H(+)
Comment: Published in: Hsu, C., Tsai, H.Y., Chen, S.D., Chang, C.F. and Su, N.W. Molecular insights into a promiscuous dikinase catalyzing monophosphorylation of structurally diverse natural polyphenols. ACS Catalysis 15 (2025) 13179–13191. DOI:10.1021/acscatal.5c03147
